Tenoxicam Action Pathway
Source: PathBank, through Pathway Commons. Organism: Homo sapiens.
Genes (29): AKR1C3, ALOX12, ALOX12B, ALOX15, ALOX15B, ALOX5, CBR1, CYP2B6, CYP2C8, CYP2E1, CYP2J2, CYP2U1, CYP4A11, CYP4F2, CYP4F3, CYP4F8, EPHX2, GGT1, GPX1, LTA4H, LTC4S, PLA2G4B, PRXL2B, PTGDS, PTGES, PTGIS, PTGS1, PTGS2, TBXAS1
Small molecules (65): (5Z,11Z,14Z)-8,9-dihydroxyicosatrienoic acid; (5Z,8Z,11Z)-14,15-dihydroxyicosatrienoic acid; (5Z,8Z,14Z)-11,12-dihydroxyicosatrienoic acid; 1-myristoyl-sn-glycero-3-phosphocholine; 11,12,15-THETA; 11,12-EET; 11,14,15-trihydroxy-(5Z,8Z,12E)-icosatrienoic acid; 11-dehydro-thromboxane B2; 11-epi-prostaglandin F2alpha; 11H-14,15-EETA; 12(R)-HETE; 12(R)-HPETE; 12(S)-HETE; 12(S)-HPETE; 12-dehydro-leukotriene B4; 12-oxo-ETE; 13,14-dihydro-Delta(12)-prostaglandin J2; 14,15-EET; 15(S)-HETE; 15(S)-HPETE; 15-deoxy-Delta(12,14)-prostaglandin J2; 15H-11,12-EETA; 16(R)-HETE; 19(S)-HETE; 2,3-dinor-8-epi-prostaglandin F1alpha; 2,3-dinor-8-epi-prostaglandin F2alpha; 20-HETE; 20-hydroxy-20-oxoleukotriene B4; 20-hydroxy-leukotriene B4; 5(S)-HETE; 5,6-DHET; 5,6-EET; 5,6-Ep-15S-HETE; 5-HPETE; 5-oxo-ETE; 6-oxoprostaglandin E1; 6-oxoprostaglandin F1alpha; 8(S)-HETE; 8(S)-HPETE; 8,9-EET; 8beta-prostane; L-glutamic acid; Lecithin; PC(14:0/20:4(5Z,8Z,11Z,14Z)); arachidonic acid; dioxygen; glutathione; glutathione disulfide; leukotriene A4; leukotriene B4; leukotriene C4; leukotriene D4; prostaglandin A2; prostaglandin B2; prostaglandin C2; prostaglandin D2; prostaglandin E2; prostaglandin F2alpha; prostaglandin G2; prostaglandin H2; prostaglandin I2; prostaglandin J2; thromboxane A2; thromboxane B2; water
The pairs below are inferred automatically from reactions and complexes. Any citations are for those, not for the pair itself.

Network:
- ALOX15 catalyses a step that precedes the step catalysed by GPX1 [PMID 1662607, 2217179, 2318885, 2377602, 2501828, 6816802 and 6 more].
- ALOX5 catalyses a step that precedes the step catalysed by GPX1 [PMID 3006030, 3118366, 3164719, 6816802, 8428933, 10549853 and 3 more]; LTA4H [PMID 1897988, 2995393, 3006030, 3118366, 3164719, 6322165 and 13 more].
- PLA2G4B catalyses a step that precedes the step catalysed by ALOX12, ALOX15, ALOX15B, ALOX5.
- PTGDS catalyses a step that precedes the step catalysed by AKR1C3 [PMID 8093029].
- PTGS1 catalyses a step that precedes the step catalysed by PTGES [PMID 1907252, 10922363, 11847219, 14511332]; PTGIS [PMID 1380156, 1907252, 2120373, 2491846, 4514999, 7947975 and 4 more]; PTGS2 [PMID 1380156, 4514999, 4521806, 4776443, 7947975, 9139685 and 9 more]; TBXAS1 [PMID 945611, 1380156, 1907252, 4514999, 7925341, 7947975 and 4 more].
- PTGS2 catalyses a step that precedes the step catalysed by PTGES [PMID 1907252, 10922363, 11847219, 14511332, 16373578]; PTGIS [PMID 1380156, 1907252, 2120373, 2491846, 4514999, 7947975 and 5 more]; PTGS1 [PMID 1380156, 4514999, 4521806, 4776443, 7947975, 9139685]; TBXAS1 [PMID 945611, 1380156, 4514999, 7925341, 7947975, 9139685 and 4 more].
- 5-HPETE is consumed under control of ALOX5, GPX1.
- Each of Lecithin, PC(14:0/20:4(5Z,8Z,11Z,14Z)), 1-myristoyl-sn-glycero-3-phosphocholine is consumed under control of PLA2G4B.
- 11,12-EET is consumed under control of EPHX2.
- dioxygen is consumed under control of CYP2U1, CYP4A11, CYP4F8.
- prostaglandin E2 is consumed under control of CBR1 [PMID 7005231, 18493841].
- prostaglandin H2 is consumed under control of PRXL2B [PMID 18006499, 20950588]; PTGDS [PMID 20667974]; PTGES [PMID 10922363, 12835322, 18682561]; PTGIS [PMID 15115769, 17641676]; TBXAS1 [PMID 7925341, 11297515, 11465543, 18264100].
- prostaglandin D2 is consumed under control of AKR1C3 [PMID 3862115, 15047184, 19010312, 19997560, 20036328].
- 15(S)-HPETE is consumed under control of CYP2C8; GPX1 [PMID 2501828].
- leukotriene B4 is consumed under control of CYP4F2 [PMID 9539102, 9799565].
- leukotriene A4 is consumed under control of LTA4H [PMID 2995393, 6490615]; LTC4S [PMID 7937884, 8052639].
- arachidonic acid is consumed under control of ALOX12B [PMID 30258081]; ALOX12 [PMID 17027136]; ALOX15B, CYP2E1, CYP2J2, CYP2U1, CYP4F8, PLA2G4B; ALOX15 [PMID 8305483, 23872364]; ALOX5 [PMID 18295198, 18951527, 30258081]; CYP2B6, CYP2C8 [PMID 12675279]; CYP4A11, CYP4F3 [PMID 30259074]; PTGS1 [PMID 9266823, 10718109, 12538810, 12545150, 16141368, 20933508]; PTGS2 [PMID 8621535, 9266823, 10718109, 12538810, 18297109, 21857970 and 1 more].
- glutathione is consumed under control of GPX1 [PMID 10833429, 10919671, 12398934, 12829378, 23152058, 25047527]; LTC4S.
- leukotriene C4 is consumed under control of GGT1 [PMID 6122208, 21447318].
- prostaglandin G2 is consumed under control of PTGS1, PTGS2 [PMID 1380156, 4514999, 7947975, 9139685].
- Each of 11H-14,15-EETA, 15H-11,12-EETA is consumed under control of CYP2C8.
- Each of 14,15-EET, 5,6-EET, 8,9-EET is consumed under control of EPHX2 [PMID 12468260, 15096040].
- 5-HPETE is used to produce 5(S)-HETE, glutathione disulfide, leukotriene A4.
- Each of Lecithin, PC(14:0/20:4(5Z,8Z,11Z,14Z)) is used to produce 1-myristoyl-sn-glycero-3-phosphocholine, arachidonic acid.
- 11,12-EET is used to produce (5Z,8Z,14Z)-11,12-dihydroxyicosatrienoic acid.
- dioxygen is used to produce 20-HETE, water.
- prostaglandin E2 is used to produce prostaglandin F2alpha [PMID 7005231, 18493841]; prostaglandin A2 [PMID 2717650, 5903721].
- prostaglandin I2 is used to produce 6-oxoprostaglandin F1alpha [PMID 15115769].
- prostaglandin H2 is used to produce prostaglandin E2 [PMID 10922363, 12835322, 18682561]; prostaglandin I2 [PMID 15115769, 17641676]; prostaglandin F2alpha [PMID 10622721, 14979715, 16475787, 18006499, 20950588]; prostaglandin D2 [PMID 11672424, 12627223, 20667974]; thromboxane A2 [PMID 7925341, 11465543].
- prostaglandin D2 is used to produce prostaglandin J2 [PMID 11907120]; 11-epi-prostaglandin F2alpha [PMID 3862115, 15047184].
- 12(S)-HPETE is used to produce 12(S)-HETE [PMID 6816802, 8428933, 11115402]; 12-oxo-ETE.
- thromboxane A2 is used to produce thromboxane B2 [PMID 1059088, 11297515].
- 15(S)-HPETE is used to produce 15(S)-HETE [PMID 2501828]; 11H-14,15-EETA, 15H-11,12-EETA, 5,6-Ep-15S-HETE, glutathione disulfide.
- 20-hydroxy-leukotriene B4 is used to produce 20-hydroxy-20-oxoleukotriene B4.
- leukotriene B4 is used to produce 20-hydroxy-leukotriene B4 [PMID 9539102, 9799565]; 12-dehydro-leukotriene B4 [PMID 8394361, 8576264, 9461497].
- leukotriene A4 is used to produce leukotriene B4 [PMID 2995393, 6490615]; leukotriene C4 [PMID 7937884, 8052639].
- arachidonic acid is used to produce 11,12-EET, 12(R)-HPETE, 12(S)-HPETE, 14,15-EET, 15(S)-HPETE, 16(R)-HETE, 19(S)-HETE, 20-HETE, 5,6-EET, 5-HPETE, 8(S)-HPETE, 8,9-EET, 8beta-prostane, Lecithin, PC(14:0/20:4(5Z,8Z,11Z,14Z)), prostaglandin G2, water.
- glutathione is used to produce 15(S)-HETE, 5(S)-HETE, glutathione disulfide, leukotriene C4.
- leukotriene C4 is used to produce L-glutamic acid; leukotriene D4 [PMID 6122208, 21447318].
- prostaglandin J2 is used to produce 13,14-dihydro-Delta(12)-prostaglandin J2 [PMID 11907120].
- prostaglandin C2 is used to produce prostaglandin B2 [PMID 234423, 11301410].
- prostaglandin G2 is used to produce prostaglandin H2 [PMID 1380156, 4514999, 7947975, 9139685].
- prostaglandin A2 is used to produce prostaglandin C2 [PMID 234423, 11301410].
- 13,14-dihydro-Delta(12)-prostaglandin J2 is used to produce 15-deoxy-Delta(12,14)-prostaglandin J2 [PMID 11907120].
- 6-oxoprostaglandin F1alpha is used to produce 6-oxoprostaglandin E1.
- 5(S)-HETE is used to produce 5-oxo-ETE [PMID 1326548].
- thromboxane B2 is used to produce 11-dehydro-thromboxane B2 [PMID 3461463, 3823488, 8200461].
- 8beta-prostane is used to produce 2,3-dinor-8-epi-prostaglandin F1alpha, 2,3-dinor-8-epi-prostaglandin F2alpha.
- 11H-14,15-EETA is used to produce 11,14,15-trihydroxy-(5Z,8Z,12E)-icosatrienoic acid.
- 12(R)-HPETE is used to produce 12(R)-HETE [PMID 6816802, 8428933, 11115402].
- 14,15-EET is used to produce (5Z,8Z,11Z)-14,15-dihydroxyicosatrienoic acid [PMID 12468260, 15096040].
- 15H-11,12-EETA is used to produce 11,12,15-THETA.
- 5,6-EET is used to produce 5,6-DHET [PMID 12468260, 15096040].
- 8(S)-HPETE is used to produce 8(S)-HETE.
- 8,9-EET is used to produce (5Z,11Z,14Z)-8,9-dihydroxyicosatrienoic acid [PMID 12468260, 15096040].
- 5,6-Ep-15S-HETE is used to produce leukotriene A4.
- 1-myristoyl-sn-glycero-3-phosphocholine is used to produce Lecithin, PC(14:0/20:4(5Z,8Z,11Z,14Z)).
- AKR1C3 controls production of 11-epi-prostaglandin F2alpha [PMID 3862115, 15047184].
- ALOX12 controls production of 12(S)-HPETE [PMID 2217179, 2318885, 2377602, 8334154].
- ALOX12B controls production of 12(R)-HPETE [PMID 9618483].
- ALOX15 controls production of 15(S)-HPETE [PMID 1662607, 8334154, 11839751, 17662651, 18570379].
- ALOX15B controls production of 8(S)-HPETE.
- ALOX5 controls production of 5-HPETE; leukotriene A4 [PMID 3006030, 3118366, 3164719].
- CBR1 controls production of prostaglandin F2alpha [PMID 7005231, 18493841].
- CYP2B6 controls production of 11,12-EET [PMID 8651708]; 14,15-EET, 5,6-EET, 8,9-EET [PMID 8631948, 8651708, 8913342, 11451964].
- CYP2C8 controls production of 11,12,15-THETA, 11,14,15-trihydroxy-(5Z,8Z,12E)-icosatrienoic acid, 11H-14,15-EETA, 15H-11,12-EETA, 16(R)-HETE.
- Each of CYP2E1, CYP2J2 controls production of 19(S)-HETE.
- CYP2U1 controls production of 19(S)-HETE, water; 20-HETE [PMID 9618440, 12432928, 14660610, 15258110, 15611369].
- CYP4A11 controls production of water; 20-HETE [PMID 9618440, 12432928, 14660610, 15258110, 15611369, 30259074].
- CYP4F2 controls production of 20-hydroxy-leukotriene B4 [PMID 9539102, 9799565].
- CYP4F3 controls production of 20-HETE [PMID 30259074].
- CYP4F8 controls production of 20-HETE, water.
- EPHX2 controls production of (5Z,11Z,14Z)-8,9-dihydroxyicosatrienoic acid, (5Z,8Z,11Z)-14,15-dihydroxyicosatrienoic acid, (5Z,8Z,14Z)-11,12-dihydroxyicosatrienoic acid, 5,6-DHET [PMID 12468260, 15096040].
- GGT1 controls production of L-glutamic acid; leukotriene D4 [PMID 6122208, 21447318].
- GPX1 controls production of 15(S)-HETE [PMID 2501828]; glutathione disulfide; 5(S)-HETE [PMID 6816802, 8428933, 10549853, 11115402].
- LTA4H controls production of leukotriene B4 [PMID 2827578, 2995393, 6490615, 17371808, 20840853].
- LTC4S controls production of leukotriene C4 [PMID 7937884, 8052639, 10666225].
- PLA2G4B controls production of 1-myristoyl-sn-glycero-3-phosphocholine, Lecithin, PC(14:0/20:4(5Z,8Z,11Z,14Z)), arachidonic acid.
- PRXL2B controls production of prostaglandin F2alpha [PMID 18006499, 20950588].
- PTGDS controls production of prostaglandin D2 [PMID 20667974].
- PTGES controls production of prostaglandin E2 [PMID 10922363, 12835322, 17369862, 18682561, 19428335, 20042640].
- PTGIS controls production of prostaglandin I2 [PMID 15115769, 17641676].
- Each of PTGS1, PTGS2 controls production of prostaglandin H2 [PMID 1380156, 4514999, 7947975, 9139685]; prostaglandin G2 [PMID 4521806, 4776443].
- TBXAS1 controls production of thromboxane A2 [PMID 7925341, 11465543].
- Each of 5-HPETE, 15(S)-HPETE, leukotriene A4 reacts with glutathione.
- dioxygen reacts with arachidonic acid.
- arachidonic acid reacts with 1-myristoyl-sn-glycero-3-phosphocholine.